EC 2.1.1.50: loganate O-methyltransferase (BRENDA)
Reaction: S-adenosyl-L-methionine + loganate = S-adenosyl-L-homocysteine + loganin
Class: Transferases > Transferring one-carbon groups > Methyltransferases
Synonyms: LAMT, loganate methyltransferase, loganic acid O-methyltransferase, methyltransferase, loganate, rLAMT, S-adenosyl-L-methionine:loganic acid methyltransferase
KEGG pathways: Biosynthesis of secondary metabolites; Monoterpenoid biosynthesis
MetaCyc pathways: secologanin and strictosidine biosynthesis

Madyastha, K.M.; Guarnaccia, R.; Baxter, C.; Coscia, C.L. S-Adenosyl-L-methionine: loganic acid methyltransferase. A carboxyl-alkylating enzyme from Vinca rosea (1973), J. Biol. Chem., 248, 2497-2501.
Organisms: Catharanthus roseus
Natural substrates and products: S-adenosyl-L-methionine + loganate -> S-adenosyl-L-homocysteine + loganin (biosynthesis of indole alkaloids); S-adenosyl-L-methionine + secologanate -> S-adenosyl-L-homocysteine + secologanin
Substrates and products: no significant methylation of: 7-deoxyloganic acid, geniposidic acid, 7-epiloganic acid; S-adenosyl-L-methionine + loganate -> S-adenosyl-L-homocysteine + loganin
Metals and ions: dependency on divalent metal cations not detected
Inhibitors (-): iodoacetamide; KCN; N-Methylmaleimide; p-chloromercuribenzoate
KM: 12.5 mM for loganic acid
pH optimum: 7.2 (assay at)
Temperature optimum: 32-33 °C (assay at)

Murata, J.; Roepke, J.; Gordon, H.; De Luca, V. The leaf epidermome of Catharanthus roseus reveals its biochemical specialization (2008), Plant Cell, 20, 524-542.
Organisms: Catharanthus roseus
Protein: LAMT (B2KPR3) (cultivar Little Delicata, Madagaskar periwinkle)
Natural substrates and products: loganic acid + S-adenosyl-L-methionine -> loganin + S-adenosyl-L-homocysteine
Substrates and products: secologanic acid + S-adenosyl-L-methionine -> secologanin + S-adenosyl-L-homocysteine (10% activity compared to loganic acid)
Cofactors: Mg2+ or K+ are not required for enzyme activity nor to enhance it
Inhibitors (-): loganin (reaction product); S-adenosyl-L-homocysteine; S-adenosyl-L-methionine
Ki: 0.2 mM for S-adenosyl-L-methionine (pH 7.5, 37°C); 0.215 mM for loganin (pH 7.5, 37°C); 0.4 mM for S-adenosyl-L-homocysteine (pH 7.5, 37°C)
KM: 14.76 mM for loganic acid (pH 7.5, 37°C); 742.1 mM for S-adenosyl-L-methionine (pH 7.5, 37°C)
kcat: 0.327 s-1 for loganic acid (pH 7.5, 37°C)
Specific activity: 0.000000517 µmol/min/mg (secologanic acid, buffer (100 mM Tris-HCl, pH 7.5, 14 mM beta-mercaptoethanol, 25 mM KCl), 37°C, 30 min assay); 0.00000517 µmol/min/mg (loganic acid, buffer (100 mM Tris-HCl, pH 7.5, 14 mM beta-mercaptoethanol, 25 mM KCl), 37°C, 30 min assay)
Function: metabolism (enzyme in the monoterpenoid indole alkaloid biosynthesis pathway)
Source tissue: epidermis; flower (highest activity); leaf (10fold higher enzyme activity in epidermis extracts than in whole leaves, 50% lower activity in aged L2, L3, and L4 leaves compared to young L1 leaves); root (4-8times lower activity than in the other tested plant organs); silique (similar activity as in leaves); stem (second highest activity)
Molecular weight: 42020 Da (calculated from 371-amino acid open reading frame)
pH optimum: 7.5
Cloning: PCR-amplification of cDNA, insertion into expression vector pET 30b, ligated into pGEM-TEasy, heat shock transformation of Escherichia coli DE3-MRF
Purification: crude recombinant enzyme, for enzyme activity location study upper and lower epidermis of leaves is abraded with carborundum, leaves rubbed with cotton swabs and then dipped in Trizol at 4°C and agitated
Application: pharmacology (Catharanthus roseus is the sole commercial source for monoterpenoid indole alkaloids vindoline and catharanthine, components of the anticancer dimers vinblastine and vincristine)
Names used: LAMT; loganic acid O-methyltransferase; rLAMT (recombinant LAMT)